# Rezpegaldesleukin (USAN)
KEGG drug D12328

## Properties
Type: Peptide
Sequence: PTSSSTKKTQ LQLEHLLLDL QMILNGINNY KNPKLTRMLT FKFYMPKKAT ELKHLQCLEE ELKPLEEVLN LAQSKNFHLR PRDLISNINV IVLELKGSET TFMCEYADET ATIVEFLNRW ITFSQSIIST LT (Disulfide bridge: 57-104)

## Efficacy
Autoimmune disease treatment

## Targets
IL2RA (CD25)
IL2RB (CD122)
IL2RG (CD132)

## Pathways of the targets
Cytokine-cytokine receptor interaction (hsa04060)
JAK-STAT signaling pathway (hsa04630)

## Classification
Target-based classification of drugs > Cytokines and receptors > Cytokine receptors > Interleukin receptors > IL2RA (CD25)
Target-based classification of drugs > Cytokines and receptors > Cytokine receptors > Interleukin receptors > IL2RB (CD122)
Target-based classification of drugs > Cytokines and receptors > Cytokine receptors > Interleukin receptors > IL2RG (CD132)

## Comment
human recombinant interleukin-2 product
Treatment of autoimmune diseases

## Cross-references
CAS: 2641686-76-0
PubChem: 497620741
